EC 5.3.3.8: dodecenoyl-CoA isomerase (BRENDA) (part 2 of 3)
Reaction: (3Z)-dodec-3-enoyl-CoA = (2E)-dodec-2-enoyl-CoA

kcat:
- 0.013 s-1 for trans-2-hexenoyl-CoA (pH 8, hydratase activity, mutant enzyme K242D); Rattus norvegicus [Yu 2006]
- 0.021 s-1 for trans-2-hexenoyl-CoA (pH 8, hydratase activity, mutant enzyme K242T); Rattus norvegicus [Yu 2006]
- 0.06 s-1 for 3-trans-hexenoyl-CoA (mutant K242D, pH 8.0); Rattus norvegicus [Yu 2006]
- 0.06 s-1 for trans-3-hexenoyl-CoA (25°C, pH 7.5, mutant enzyme K242D); Rattus norvegicus [Yu 2006]
- 0.11 s-1 for trans-3-hexenoyl-CoA (pH 7); Saccharomyces cerevisiae [Mursula 2004]
- 0.14 s-1 for 3-trans-hexenoyl-CoA (mutant K242F, pH 8.0); Rattus norvegicus [Yu 2006]
- 0.14 s-1 for trans-3-hexenoyl-CoA (25°C, pH 7.5, mutant enzyme K242F); Rattus norvegicus [Yu 2006]
- 0.19 s-1 for 3-trans-hexenoyl-CoA (mutant K242T, pH 8.0); Rattus norvegicus [Yu 2006]
- 0.19 s-1 for trans-3-hexenoyl-CoA (25°C, pH 7.5, mutant enzyme K242T); Rattus norvegicus [Yu 2006]
- 1 s-1 for trans-2-hexenoyl-CoA (pH 8, hydratase activity, mutant enzyme K242C); Rattus norvegicus [Yu 2006]
- 1.4 s-1 for 3-trans-tetradecenoyl-CoA (pH 8.0, 25°C, MFE1); Rattus norvegicus [Zhang 2002]
- 1.6 s-1 for 3-cis-hexenoyl-CoA (pH 8.0, 25°C, MFE1); Rattus norvegicus [Zhang 2002]
- 1.7 s-1 for 3-trans-hexenoyl-CoA (wild type enzyme, at pH 8.5 and 25°C); Saccharomyces cerevisiae [Onwukwe 2015a]
- 1.8 s-1 for 3-trans-hexenoyl-CoA (pH 8.0, 25°C, MFE1); Rattus norvegicus [Zhang 2002]
- 100 s-1 for 3-trans-hexenoyl-CoA (pH 8.0, 25°C, ECI); Rattus norvegicus [Zhang 2002]
- 105 s-1 for 3-octynoyl-N-acetylcysteamine (pI 7.01 enzyme); Sus scrofa [Miscowicz 1979]
- 11 s-1 for 2-trans,5-cis-octadienoyl-CoA (pH 8.0, 25°C, MFE1); Rattus norvegicus [Zhang 2002]
- 11 s-1 for 3-trans-hexenoyl-CoA (mutant K242C, pH 8.0); Rattus norvegicus [Yu 2006]
- 11 s-1 for trans-3-hexenoyl-CoA (25°C, pH 7.5, mutant enzyme K242C); Rattus norvegicus [Yu 2006]
- 12 s-1 for 2-trans,5-cis-tetradecadienoyl-CoA (pH 8.0, 25°C, MFE1); Rattus norvegicus [Zhang 2002]
- 12.1 s-1 for 3-hexynoyl-CoA (pI 7.01 enzyme); Sus scrofa [Miscowicz 1979]
- 128 s-1 for 3-cis-dodecenoyl-CoA; Bos taurus [Euler-Bertram 1990]
- 128 s-1 for 3-decynoyl-N-acetylcysteamine (pI 7.01 enzyme); Sus scrofa [Miscowicz 1979]
- 130 s-1 for 3-hexynoyl-N-acetylcysteamine (pI 6.83 enzyme); Sus scrofa [Miscowicz 1979]
- 15 s-1 for 2-trans,5-cis-tetradecadienoyl-CoA (pH 8.0, 25°C, ECI); Rattus norvegicus [Zhang 2002]
- 160 s-1 for 3-dodecynoyl-N-acetylcysteamine (pI 7.01 enzyme); Sus scrofa [Miscowicz 1979]
- 160 s-1 for 3-trans-hexenoyl-CoA (wild-type, pH 8.0); Rattus norvegicus [Yu 2006]
- 160 s-1 for trans-3-hexenoyl-CoA (25°C, pH 7.5, wild-type enzyme); Rattus norvegicus [Yu 2006]
- 180 s-1 for 3-cis-octenoyl-CoA (pH 8.0, 25°C, MECI); Rattus norvegicus [Zhang 2002]
- 190 s-1 for 3-decynoyl-N-acetylcysteamine (pI 6.83 enzyme); Sus scrofa [Miscowicz 1979]
- 2 s-1 for 3-trans-octenoyl-CoA (pH 8.0, 25°C, MFE1); Rattus norvegicus [Zhang 2002]
- 2.4 s-1 for 3-cis-octenoyl-CoA (pH 8.0, 25°C, MFE1); Rattus norvegicus [Zhang 2002]
- 2.7 s-1 for 3-cis-tetradecenoyl-CoA (pH 8.0, 25°C, MFE1); Rattus norvegicus [Zhang 2002]
- 20 s-1 for 3-trans-tetradecenoyl-CoA (pH 8.0, 25°C, MECI); Rattus norvegicus [Zhang 2002]
- 20.2 s-1 for 3-trans-hexenoyl-CoA (full length enzyme, at pH 8.5 and 25°C); Homo sapiens [Onwukwe 2015b]
- 200 s-1 for 3-cis-hexenoyl-CoA (pH 8.0, 25°C, MECI); Rattus norvegicus [Zhang 2002]
- 210 s-1 for 3-cis-tetradecenoyl-CoA (pH 8.0, 25°C, ECI); Rattus norvegicus [Zhang 2002]
- 210 s-1 for 3-trans-octenoyl-CoA (pH 8.0, 25°C, ECI); Rattus norvegicus [Zhang 2002]
- 25 s-1 for 3-cis-tetradecenoyl-CoA (mutant enzyme complex alpha/Glu139Gln); Escherichia coli [Yang 1995]
- 25 s-1 for 3-hexynoyl-CoA (pI 6.83 enzyme); Sus scrofa [Miscowicz 1979]
- 25 s-1 for 3-trans-octenoyl-CoA (pH 8.0, 25°C, MECI); Rattus norvegicus [Zhang 2002]
- 26 s-1 for 2-trans,5-cis-octadienoyl-CoA (pH 8.0, 25°C, ECI); Rattus norvegicus [Zhang 2002]
- 270 s-1 for 3-trans-hexenoyl-CoA (pH 8.0, 25°C, MECI); Rattus norvegicus [Zhang 2002]
- 284 s-1 for 3-decynoyl-N-acetylcysteamine (pI 6.83 enzyme); Sus scrofa [Miscowicz 1979]
- 3 s-1 for 3-trans-hexenoyl-CoA (pI 6.83 enzyme); Sus scrofa [Miscowicz 1979]
- 33 s-1 for 3-hexynoyl-N-acetylcysteamine (pI 6.57 enzyme); Sus scrofa [Miscowicz 1979]
- 4 s-1 for 3-cis-hexenoyl-CoA (pI 6.83 enzyme); Sus scrofa [Miscowicz 1979]
- 4.4 s-1 for 3-trans-decenoyl-CoA (wild type enzyme, at pH 8.5 and 25°C); Saccharomyces cerevisiae [Onwukwe 2015a]
- 45 s-1 for 2-trans,5-cis-octadienoyl-CoA (pH 8.0, 25°C, MECI); Rattus norvegicus [Zhang 2002]
- 47 s-1 for 3-cis-octenoyl-CoA (pH 8.0, 25°C, ECI); Rattus norvegicus [Zhang 2002]
- 5 s-1 for 3-trans-hexenoyl-CoA (pI 7.01 enzyme); Sus scrofa [Miscowicz 1979]
- 50 s-1 for 3-decynoyl-N-acetylcysteamine (pI 6.57 enzyme); Sus scrofa [Miscowicz 1979]
- 50 s-1 for 3-trans-hexenoyl-CoA (mutant K242R, pH 8.0); Rattus norvegicus [Yu 2006]
- 50 s-1 for trans-3-hexenoyl-CoA (25°C, pH 7.5, mutant enzyme K242R); Rattus norvegicus [Yu 2006]
- 500 s-1 for 3-dodecynoyl-N-acetylcysteamine (pI 6.83 enzyme); Sus scrofa [Miscowicz 1979]
- 540 s-1 for 3-trans-tetradecenoyl-CoA (pH 8.0, 25°C, ECI); Rattus norvegicus [Zhang 2002]
- 56.3 s-1 for 3-trans-decenoyl-CoA (full length enzyme, at pH 8.5 and 25°C); Homo sapiens [Onwukwe 2015b]
- 58 s-1 for 3-cis-hexenoyl-CoA (pH 8.0, 25°C, ECI); Rattus norvegicus [Zhang 2002]
- 59 s-1 for 3-dodecynoyl-N-acetylcysteamine (pI 6.83 enzyme); Sus scrofa [Miscowicz 1979]
- 6.5 s-1 for trans-3-hexenoyl-CoA (pH 9.0); Saccharomyces cerevisiae [Mursula 2004]
- 61 s-1 for 3-hexynoyl-N-acetylcysteamine (pI 6.83 enzyme); Sus scrofa [Miscowicz 1979]
- 63 s-1 for 3-cis-tetradecenoyl-CoA (wild-type enzyme complex); Escherichia coli [Yang 1995]
- 68 s-1 for 3-decynoyl-N-acetylcysteamine (pI 6.57 enzyme); Sus scrofa [Miscowicz 1979]
- 70 s-1 for 3-trans-hexenoyl-CoA (mutant D149E, pH 8.0); Rattus norvegicus [Yu 2006]
- 70 s-1 for trans-3-hexenoyl-CoA (25°C, pH 7.5, mutant enzyme D149E); Rattus norvegicus [Yu 2006]
- 8.3 s-1 for 2-trans,5-cis-tetradecadienoyl-CoA (pH 8.0, 25°C, MECI); Rattus norvegicus [Zhang 2002]
- 9.4 s-1 for 3-cis-hexenoyl-CoA (pI 7.01 enzyme); Sus scrofa [Miscowicz 1979]
- 98 s-1 for 3-cis-tetradecenoyl-CoA (pH 8.0, 25°C, MECI); Rattus norvegicus [Zhang 2002]

kcat/KM:
- 150 mM-1 s-1 for 3-trans-hexenoyl-CoA (full length enzyme, at pH 8.5 and 25°C); Homo sapiens [Onwukwe 2015b]
- 20000 mM-1 s-1 for 3-trans-hexenoyl-CoA (wild type enzyme, at pH 8.5 and 25°C); Saccharomyces cerevisiae [Onwukwe 2015a]
- 670 mM-1 s-1 for 3-trans-decenoyl-CoA (full length enzyme, at pH 8.5 and 25°C); Homo sapiens [Onwukwe 2015b]
- 90000 mM-1 s-1 for 3-trans-decenoyl-CoA (wild type enzyme, at pH 8.5 and 25°C); Saccharomyces cerevisiae [Onwukwe 2015a]

Specific activity:
- catalytic activity of E136A variant below detection limit; Homo sapiens [Partanen 2004]
- 0.26 µmol/min/mg (mutant enzyme F268A, with 3-trans-hexenoyl-CoA as substrate, at pH 8.5 and 25°C); Saccharomyces cerevisiae [Onwukwe 2015a]
- 0.35 µmol/min/mg (mutant enzyme F268A, with 3-trans-decenoyl-CoA as substrate, at pH 8.5 and 25°C); Saccharomyces cerevisiae [Onwukwe 2015a]
- 0.4 µmol/min/mg (mutant enzyme R100A, with 3-trans-decenoyl-CoA as substrate, at pH 8.5 and 25°C); Saccharomyces cerevisiae [Onwukwe 2015a]
- 0.5 µmol/min/mg (mutant enzyme N101A, with 3-trans-hexenoyl-CoA as substrate, at pH 8.5 and 25°C); Saccharomyces cerevisiae [Onwukwe 2015a]
- 0.62 µmol/min/mg (mutant enzyme N101A, with 3-trans-decenoyl-CoA as substrate, at pH 8.5 and 25°C); Saccharomyces cerevisiae [Onwukwe 2015a]
- 0.93 µmol/min/mg (mutant enzyme R100A, with 3-trans-hexenoyl-CoA as substrate, at pH 8.5 and 25°C); Saccharomyces cerevisiae [Onwukwe 2015a]
- 1.93 µmol/min/mg (wild type enzyme, with 3-trans-hexenoyl-CoA as substrate, at pH 8.5 and 25°C); Saccharomyces cerevisiae [Onwukwe 2015a]
- 16 µmol/min/mg; Saccharomyces cerevisiae [Geisbrecht 1998]
- 201 µmol/min/mg; Rattus norvegicus [Li 2002]
- 21 µmol/min/mg (human mitochondrial DELTA3,DELTA2-enoyl-CoA-isomerase); Homo sapiens [Partanen 2004]
- 24 µmol/min/mg; Rattus norvegicus [Yokota 1993]
- 4.4 µmol/min/mg (wild type enzyme, with 3-trans-decenoyl-CoA as substrate, at pH 8.5 and 25°C); Saccharomyces cerevisiae [Onwukwe 2015a]
- 46.9 µmol/min/mg; Rattus norvegicus [Stoffel 1978]

Function:
- malfunction (enzyme knockdown of inhibits hepatitis C virus RNA replication in cultured hepatoma cells. Enzyme deficiency causes alterations in the cellular metabolome); Hepacivirus C [Rasmussen 2011]
- physiological function (2,3-trans-enoyl-CoA isomerase is involved in mitochondrial beta-oxidation of unsaturated fatty acids); Homo sapiens [Vydra 2008a]
- physiological function (the enzyme is involved in mitochondrial beta-oxidation of unsaturated fatty acids); Homo sapiens [Vydra 2008a]
- physiological function (the enzyme is required for hepatitis C virus replication and likely pathogenesis); Hepacivirus C [Rasmussen 2011]

Expression:
- down-regulated (2,3-trans-enoyl-CoA isomerase expression is decreased in metastatic breast cancer tissue); Homo sapiens [Vydra 2008b]
- down-regulated (dodecenoyl-coenzyme A DELTA isomerase mRNA in omental fat depots from normal and obese individuals demonstrates a 1.6fold underexpression in obese patients); Homo sapiens [Walewski 2010]
- down-regulated (expression of 2,3-trans-enoyl-CoA isomerase is decreased in metastatic tumor tissue); Homo sapiens [Vydra 2008a]
- down-regulated (the level of 2,3-trans-enoyl-CoA isomerase is decreased in metastatic breast cancer); Homo sapiens [Vydra 2008a]
- up-regulated (diets enriched with safflower oil as a source high in linoleic acid induce markedly increased hepatic enzyme activities); Rattus norvegicus [Justus 2014]

Localisation:
- cytosol; Homo sapiens [Takahashi 1994]
- cytosol (determined by producing constructs between enhanced yellow fluorescent protein (EYFP) at the N-terminus and the AtECI proteins at the C-terminus. The localization of EYFP-AtECI1 and EYFP-AtECI2 indicate that AtECI1 and AtECI2 are peroxisomal proteins. The EYFP-AtECI3 construct results in diffuse fluorescence throughout the cytosol and nucleus, indicating the absence of peroxisomal targeting. AtECI1, AtECI2, and AtECI3 show high overall homology to peroximal mammalian isomerases, but have only one coserved glutamate reisdue in an position similar to that in the mitochondrial isoemrases); Arabidopsis thaliana [Goepfert 2008]
- glyoxysome; Cucumis sativus [Behrends 1988]
- glyoxysome (tightly membrane-associated, sole site of enzyme activity); Gossypium hirsutum [Miernyk 1981]
- mitochondrion; Rattus norvegicus, Homo sapiens, Mus musculus, Rattus sp. [Yokota 1993, Stoffel 1979, Stoffel 1978, Kärki 1987, Tomioka 1991, Muller-Newen 1991, Tomioka 1992, Palossari 1990a, Palossari 1990b, Kilponen 1994, Zeelen 1992, Stoffel 1993, Kilponen 1992, Gurvitz 1999, Ren 2003, Partanen 2004, Hubbard 2005, Yu 2006, Vydra 2008a, Walewski 2010, Rasmussen 2011, Onwukwe 2015b]
- mitochondrion (ECI and MECI); Rattus norvegicus [Zhang 2002]
- mitochondrion (enzyme is synthesized with a N-terminal mitochondrial targeting sequence which is cleaved during mitochondrial import); Rattus norvegicus [Muller-Newen 1993]
- mitochondrion (in addition to the peroxisomal trifunctional enzyme and the mitochondrial enzyme which shows a preference for short-chain substrates, a separate isomerase with a preference for C10-C12 substrates is observed); Rattus norvegicus [Kilponen 1990]
- mitochondrion (main intracellular site); Rattus norvegicus [Yokota 1989]
- mitochondrion (short chain DELTA3,DELTA2-enoyl-CoA isomerase); Rattus norvegicus [Palossari 1991]
- nucleus (determined by producing constructs between enhanced yellow fluorescent protein (EYFP) at the N-terminus and the AtECI proteins at the C-terminus. The localization of EYFP-AtECI1 and EYFP-AtECI2 indicate that AtECI1 and AtECI2 are peroxisomal proteins. The EYFP-AtECI3 construct results in diffuse fluorescence throughout the cytosol and nucleus, indicating the absence of peroxisomal targeting. AtECI1, AtECI2, and AtECI3 show high overall homology to peroximal mammalian isomerases, but have only one conserved glutamate reisdue in an position similar to that in the mitochondrial isoemrases); Arabidopsis thaliana [Goepfert 2008]
- peroxisome; Rattus norvegicus, Mus musculus, Saccharomyces cerevisiae, Homo sapiens [Yokota 1993, Kärki 1987, Tomioka 1991, Stark 1994, Palossari 1990a, Gurvitz 1999, Mursula 2004, Geisbrecht 1998, Robert 2005, Bogdawa 2005, Geisbrecht 1999b, Onwukwe 2015a, Van Weeghel 2014, Onwukwe 2015b]
- peroxisome (ECI and MFE1); Rattus norvegicus [Zhang 2002]
- peroxisome (determined by producing constructs between enhanced yellow fluorescent protein (EYFP) at the N-terminus and the AtECI proteins at the C-terminus. The localization of EYFP-AtECI1 and EYFP-AtECI2 indicate that AtECI1 and AtECI2 are peroxisomal proteins. The EYFP-AtECI3 construct results in diffuse fluorescence throughout the cytosol and nucleus, indicating the absence of peroxisomal targeting. AtECI1, AtECI2, and AtECI3 show high overall homology to peroximal mammalian isomerases, but have only one coserved glutamate reisdue in an position similar to that in the mitochondrial isoemrases); Arabidopsis thaliana [Goepfert 2008]
- peroxisome (exclusively localized in); Cucumis sativus [Engeland 1991]
- peroxisome (in addition to the peroxisomal trifunctional enzyme and the mitochondrial enzyme which shows a preference for short-chain substrates, a separate isomerase with a preference for C10-C12 substrates is observed); Rattus norvegicus [Kilponen 1990]
- peroxisome (matrix); Mus musculus, Homo sapiens [Geisbrecht 1999a]
- peroxisome (minor intracellular site); Rattus norvegicus [Yokota 1989]
- peroxisome (trifunctional enzyme which exhibits the activities of EC5.3.3.8, EC 4.2.1.17 and EC 1.1.1.35); Rattus norvegicus [Palossari 1990b]

Source tissue:
- adipocyte; Homo sapiens [Walewski 2010]
- bile duct epithelium; Rattus norvegicus [Yokota 1989]
- brain (weakly expressed); Rattus norvegicus [Muller-Newen 1991]
- breast cancer cell; Homo sapiens [Vydra 2008a]
- breast carcinoma cell; Homo sapiens [Vydra 2008a, Vydra 2008b]
- cotyledon (etiolated); Cucumis sativus [Behrends 1988]
- cotyledon (fat-degrading); Cucumis sativus [Engeland 1991]
- embryo; Gossypium hirsutum [Miernyk 1981]
- epithelium (primary cultures of epithelial cells from breast cancer tissue samples); Homo sapiens [Vydra 2008a]
- heart; Rattus norvegicus, Homo sapiens, Sus scrofa, Bos taurus [Lawson 1981, Muller-Newen 1991, Palossari 1990a, Kilponen 1993]
- kidney; Rattus norvegicus [Muller-Newen 1991]
- kidney (highest expression); Rattus norvegicus [Van Weeghel 2014]
- kidney (kidney-specific expression); Mus musculus [Van Weeghel 2014]
- kidney (proximal tubules); Rattus norvegicus [Yokota 1993]
- liver; Rattus norvegicus, Sus scrofa, Bos taurus, Mus musculus, Homo sapiens [Stoffel 1979, Miscowicz 1979, Stoffel 1978, Lawson 1981, Kärki 1987, Tomioka 1991, Muller-Newen 1991, Euler-Bertram 1990, Stark 1994, Tomioka 1992, Palossari 1990a, Palossari 1990b, Takahashi 1994, Zeelen 1992, Yokota 1989, Kilponen 1992, Yu 2006, Justus 2014, Van Weeghel 2014]
- liver (at least 2 isoforms in liver: 1. monofunctional mitochondrial enzyme, 2. peroxisomal enzyme forming a part of a multifunctional enzyme); Homo sapiens [Kilponen 1993]
- liver (at least three isoenzymes: 1. mitochondrial short-chain isomerase, 2. mitochondrial long-chain preferring isomerase, 3. peroxisomal isoenzyme, which is part of a multifunctional protein); Rattus norvegicus [Kilponen 1990]
- liver (short chain DELTA3,DELTA2-enoyl-CoA isomerase); Rattus norvegicus [Palossari 1991]
- mammary epithelial cell; Homo sapiens [Vydra 2008a]
- placenta; Homo sapiens [Palossari 1990a]
- primary culture (primary cultures of epithelial cells from breast cancer tissue samples); Homo sapiens [Vydra 2008a]
- proximal tubule; Rattus norvegicus, Mus musculus [Van Weeghel 2014]
- renal glomerulus; Rattus norvegicus, Mus musculus [Van Weeghel 2014]
- root; Arabidopsis thaliana [Goepfert 2008]
- skeletal muscle (most strongly expressed); Rattus norvegicus [Muller-Newen 1991]
- spleen (weakly expressed); Rattus norvegicus [Muller-Newen 1991]
- tubulointerstitium; Rattus norvegicus, Mus musculus [Van Weeghel 2014]

Post-translational modification:
- lipoprotein (multienzyme complex which exhibits activity of EC 4.2.1.17, EC 1.1.1.35, EC 2.3.1.16, EC 5.1.2.3 and EC 5.3.3.8, contains 63 nmol of lipid per mg of protein: phosphatidylethanolamine, phosphatidylglycerol, and cardiolipin); Escherichia coli [Pawar 1981]

Variants:
- in the absence of DELTA3,DELTA2-enoyl CoA isomerase, complete beta-oxidation of (10Z)-heptadecanoic acid is blocked. In vivo enzyme activity tests of the proteins encoded by AtECI1, AtECI2, and AtECI3 by complementation of the Saccharomyces cerevisiae double mutant eciDELTAdci1DELTA with deletions of the genes, DELTA2,DELTA3-enoyl-CoA isomerase and DELTA3,4,DELTA2,4-dienoyl CoA isomerase; Arabidopsis thaliana [Goepfert 2008]
- D149E (decrease in catalytic activity); Rattus norvegicus [Yu 2006]
- D149E (turnover number for trans-3-hexenoyl-CoA is 2.3fold lower than wild-type value, Km-value for trans-3-hexenoyl-CoA is fold higher than wild-type enzyme); Rattus norvegicus [Yu 2006]
- DELTAH10 (inactive); Saccharomyces cerevisiae [Onwukwe 2015a]
- E134Q (catalytic properties of the five different component enzyme activities of the alpha/Arg134Gln mutant complex show no significant changes as compared with those of the wild-type complex. In the alpha/Glu139Gln mutant complex DELTA3-cis-DELTA2-trans-enoyl-CoA isomerase shows 60% decreased turnover number and a significant increase in Km for 3-cis-tetradecenoyl-CoA); Escherichia coli [Yang 1995]
- E136A (variant to study the importance of Glu136 for catalysis); Homo sapiens [Partanen 2004]
- E139Q (The replacement of Glu165 by Gln leads to a strongly reduced enzymatic activity. Tyr150 is not involved in isomerase catalysis); Escherichia coli [Yang 1995]
- E151X (site-directe mutagenesis of putative active-site amino acid residues. Exchange of Arg151 and Asp211 leads to a reduced expression of the recombinant enzyme accompanied by a reduced activity. The replacement of Glu165 by Gln leads to a strongly reduced enzymatic activity. Tyr150 is not involved in isomerase catalysis); Rattus norvegicus [Muller-Newen 1993]
- E165Q (site-directe mutagenesis of putative active-site amino acid residues. Exchange of Arg151 and Asp211 leads to a reduced expression of the recombinant enzyme accompanied by a reduced activity. The replacement of Glu165 by Gln leads to a strongly reduced enzymatic activity. Tyr150 is not involved in isomerase catalysis); Rattus norvegicus [Muller-Newen 1993]
- F268A (the mutant shows reduced activity compared to the wild type enzyme); Saccharomyces cerevisiae [Onwukwe 2015a]
- K242C (decrease in catalytic activity, mutants shows additional hydratase activity on 2-hexenoyl-CoA with Vmax of 1.9 micromol per min and mg); Rattus norvegicus [Yu 2006]
- K242C (turnover number for trans-3-hexenoyl-CoA is 14.5fold lower than wild-type value, Km-value for trans-3-hexenoyl-CoA is fold higher than wild-type enzyme); Rattus norvegicus [Yu 2006]
- K242C (turnover number for trans-3-hexenoyl-CoA is 160 fold lower than wild-type value, Km-value for trans-3-hexenoyl-CoA is fold higher than wild-type enzyme. Mutation allows DELTA3-DELTA2-enoyl-CoA isomerase to acquire enoyl-CoA hydratase activity); Rattus norvegicus [Yu 2006]
- K242D (decrease in catalytic activity, mutants shows slight additional hydratase activity on 2-hexenoyl-CoA with Vmax of 0.026 micromol per min and mg); Rattus norvegicus [Yu 2006]
- K242D (turnover number for trans-3-hexenoyl-CoA is 12308fold lower than wild-type value, Km-value for trans-3-hexenoyl-CoA is fold higher than wild-type enzyme); Rattus norvegicus [Yu 2006]
- K242D (turnover number for trans-3-hexenoyl-CoA is 2667fold lower than wild-type value, Km-value for trans-3-hexenoyl-CoA is fold higher than wild-type enzyme); Rattus norvegicus [Yu 2006]
- K242F (decrease in catalytic activity); Rattus norvegicus [Yu 2006]
- K242F (turnover number for trans-3-hexenoyl-CoA is 1143fold lower than wild-type value, Km-value for trans-3-hexenoyl-CoA is fold higher than wild-type enzyme); Rattus norvegicus [Yu 2006]
- K242R (decrease in catalytic activity); Rattus norvegicus [Yu 2006]
- K242R (turnover number for trans-3-hexenoyl-CoA is 3.2fold lower than wild-type value, Km-value for trans-3-hexenoyl-CoA is fold higher than wild-type enzyme); Rattus norvegicus [Yu 2006]
- K242T (decrease in catalytic activity, mutants shows additional hydratase activity on 2-hexenoyl-CoA with Vmax of 0.041 micromol per min and mg); Rattus norvegicus [Yu 2006]
- K242T (turnover number for trans-3-hexenoyl-CoA is 7619fold lower than wild-type value, Km-value for trans-3-hexenoyl-CoA is fold higher than wild-type enzyme); Rattus norvegicus [Yu 2006]
- K242T (turnover number for trans-3-hexenoyl-CoA is 842fold lower than wild-type value, Km-value for trans-3-hexenoyl-CoA is fold higher than wild-type enzyme); Rattus norvegicus [Yu 2006]
- N101A (the mutant shows reduced activity compared to the wild type enzyme); Saccharomyces cerevisiae [Onwukwe 2015a]
- N101S (inactive); Saccharomyces cerevisiae [Onwukwe 2015a]
- N211X (site-directe mutagenesis of putative active-site amino acid residues. Exchange of Arg151 and Asp211 leads to a reduced expression of the recombinant enzyme accompanied by a reduced activity. The replacement of Glu165 by Gln leads to a strongly reduced enzymatic activity. Tyr150 is not involved in isomerase catalysis); Rattus norvegicus [Muller-Newen 1993]
- R100A (the mutant shows reduced activity compared to the wild type enzyme); Saccharomyces cerevisiae [Onwukwe 2015a]

References:
[Pawar 1981] Pawar, S.; Schulz, H. The structure of the multienzyme complex of fatty acid oxidation from Escherichia coli (1981), J. Biol. Chem., 256, 3894-3899.
[Yokota 1993] Yokota, S.; Tomioka, Y.; Suzuki, H.; Mizugaki, M. Immunocytochemical localization of DELTA3,DELTA2-enoyl-CoA isomerase and NADPH-dependent-2,4-dienoyl-CoA reductase in rat kidney (1993), Histochemistry, 99, 463-469.
[Stoffel 1979] Stoffel, W.; Ecker, W. DELTA3-cis,DELTA2-trans-Enoyl-CoA isomerase from rat liver mitochondria (1979), Methods Enzymol., 14, 99-105.
[Miscowicz 1979] Miscowicz, F.M.; Bloch, K. Purification of hog liver isomerase. Mechanism of isomerization of 3-alkenyl and 3-alkynyl thioesters (1979), J. Biol. Chem., 254, 5868-5877.
[Stoffel 1978] Stoffel, W.; Grol, M. Purification and properties of 3-cis-2-trans-enoyl-CoA isomerase (dodecenyl-CoA DELTA-isomerase) from rat liver mitochondria (1978), Hoppe-Seyler's Z. Physiol. Chem., 359, 1777-1782.
[Lawson 1981] Lawson, L.D.; Holman, R.T. beta-Oxidation of the geometric and positional isomers of octadecenoic acid by rat heart and liver mitochondria (1981), Biochim. Biophys. Acta, 665, 60-65.
[Miernyk 1981] Miernyk, J.A.; Trelease, R.N. Control of enzyme activities in cotton cotyledons during maturation and germination (1981), Plant Physiol., 67, 341-346.
[Kärki 1987] Kärki,T.; Hakkola, E.; Hassinen, I.E.; Hiltunen, J.K. beta-Oxidation of polyunsaturated fatty acids in peroxisomes. Subcellular distribution of delta3,delta2-enoyl-CoA isomerase activity in rat liver (1987), FEBS Lett., 215, 228-232.
[Behrends 1988] Behrends, W.; Thieringer, R.; Engeland, K.; Kunau, W.H.; Kindl, H. The glycosomal beta-oxidation system in cucumber seedlings: identification of enzymes required for the degradation of unsaturated fatty acids (1988), Arch. Biochem. Biophys., 263, 170-177.
[Tomioka 1991] Tomioka, Y.; Aihara, K.; Hirose, A.; Hishinuma, T.; Mizugaki, M. Detection of heat-stable DELTA3,DELTA2-enoyl-CoA isomerase in rat liver mitochondria and peroxisomes by immunochemical study using specific antibody (1991), J. Biochem., 109, 394-398.
[Muller-Newen 1991] Muller-Newen, G.; Stoffel, W. Mitochondrial 3-2trans-enoyl-CoA isomerase. Purification, cloning, expression, and mitochondrial import of the key enzyme of unsaturated fatty acid beta-oxidation (1991), Biol. Chem. Hoppe-Seyler, 372, 613-624.
[Euler-Bertram 1990] Euler-Bertram, S.; Stoffel, W. Purification and characterization of bovine liver 3-cis-2-trans-enoyl-CoA isomerase (1990), Biol. Chem. Hoppe-Seyler, 371, 603-610.
[Stark 1994] Stark, A.; Meijer, J. Purification and characterization of a multifunctional enzyme from mouse liver peroxisomes (1994), Comp. Biochem. Physiol. B, 108, 471-480.
[Yang 1995] Yang, S.Y.; He, X.Y.; Schulz, H. Glutamate 139 of the large alpha-subunit is the catalytic base in the dehydration of both D- and L-3-hydroxyacyl-coenzyme A but not in the isomerization of DELTA3,DELTA2-enoyl-coenzyme A catalyzed by the multienzyme complex of fatty acid oxidation from Escherichia coli (1995), Biochemistry, 34, 6441-6447.
[Tomioka 1992] Tomioka, Y.; Hirose, A.; Moritani, H.; Hishinuma, T.; Hashimoto, T.; Mizugaki, M. cDNA cloning of mitochondrial delta3,delta2-enoyl-CoA isomerase of rat liver (1992), Biochim. Biophys. Acta, 1130, 109-112.
[Palossari 1990a] Palossari, P.M.; Kilponen, J.M.; Sormunen, R.T.; Hassinen, I.E.; Hiltunen, J.K. DELTA3,DELTA2-Enoyl-CoA isomerases. Characterization of the mitochondrial isoenzyme in the rat (1990), J. Biol. Chem., 265, 3347-3353.
[Palossari 1990b] Palossari, P.M.; Hiltunen, J.K. Peroxisomal bifunctional protein from rat liver is a trifunctional enzyme possessing 2-enoyl-CoA hydratase, 3-hydroxyacyl-CoA dehydrogenase, and DELTA3,DELTA2-enoyl-CoA isomerase activities (1990), J. Biol. Chem., 265, 2446-2449.
[Kilponen 1994] Kilponen, J.M.; Häyrinen, H.M.; Rehn, M.; Hiltunen, J.K. cDNA cloning and amino acid sequence of human mitochondrial DELTA3DELTA2-enoyl-CoA isomerase: comparison of the human enzyme with its rat counterpart, mitochondrial short-chain isomerase (1994), Biochem. J., 300, 1-5.
[Takahashi 1994] Takahashi, Y.; Hirata, Y.; Burstein, Y.; Listowsky, I. DELTA3,DELTA2-enoyl-CoA isomerase is the protein that copurifies with human glutathione S-transferase from S-hexylglutathione affinity matrices (1994), Biochem. J., 304, 849-852.
[Kilponen 1990] Kilponen, J.M.; Palosaari, P.M.; Hiltunen, J.K. Occurence of a long-chain DELTA3,DELTA2-enoyl-CoA isomerase in rat liver (1990), Biochem. J., 269, 223-226.
[Kilponen 1993] Kilponen, J.M.; Hiltunen, J.K. beta-Oxidation of unsaturated fatty acids in humans. Isoforms of DELTA3,DELTA2-enoyl-CoA isomerase (1993), FEBS Lett., 322, 299-303.
[Engeland 1991] Engeland, K.; Kindl, H. Purification and characterization of a plant peroxisomal DELTA2,DELTA3-enoyl-CoA isomerase acting on 3-cis-enoyl-CoA and 3-trans-enoyl-CoA (1991), Eur. J. Biochem., 196, 699-705.
[Zeelen 1992] Zeelen, J.P.; Pauptit, R.A.; Wierenga, R.A.; Kunau, W.H.; Hiltunen, J.K. Crystallization and preliminary X-ray diffraction studies of mitochondrial short-chain delta3,delta2-enoyl-CoA isomerase from rat liver (1992), J. Mol. Biol., 224, 273-275.
[Palossari 1991] Palossari, P.M.; Vihinen, M.; Mäntsälä.P.I.; Alexson, S.E.H.; Pihlajaniemi, T.; Hiltunen, J.K. Amino acid sequence similarities of the mitochondrial short chain DELTA3,DELTA2-enoyl-CoA isomerase and peroxisomal multifunctional DELTA3,DELTA2-enoyl-CoA isomerase, 2-enoyl-CoA hydratase, 3-hydroxyacyl-CoA dehydrogenase enzyme in rat liver. The proposed occurence of isomerization and hydratation in the same catalytic domain of the multifunctional enzyme (1991), J. Biol. Chem., 266, 10750-10753.
[Stoffel 1993] Stoffel, W.; Duker, M.; Hofmann, K. Molecular cloning and gene organization of the mouse mitochondrial 3,2-trans-enoyl-CoA isomerase (1993), FEBS Lett., 333, 119-122.
[Yokota 1989] Yokota, S.; Hirose, A.; Mizugaki, M. Immunocytochemical localization of DELTA3,DELTA2-enoyl-CoA isomerase in rat liver. The effects of di-(2-ethylhexyl)phthalate, a peroxisome proliferator (1989), Biol. Cell., 66, 327-334.
[Kilponen 1992] Kilponen, J.M.; Palosaari, P.M.; Sormunen, R.T.; Vihinen, M.; Hiltunen, J.K. Isoenzymes of DELTA3,DELTA2-enoyl-CoA isomerase in rat liver (1992), Prog. Clin. Biol. Res. , 375, 33-40.
[Muller-Newen 1993] Muller-Newen, G.; Stoffel, W. Site-directed mutagenesis of putative active-site amino acid residues of 3,2-trans-enoyl-CoA isomerase, conserved within the low-homology isomerase/hydratase enzyme family (1993), Biochemistry, 32, 11405-11412.
[Gurvitz 1999] Gurvitz, A.; Wabnegger, L.; Yagi, A.I.; Binder, M.; Hartig, A.; Ruis, H.; Hamilton, B.; Dawes, I.W.; Hiltunen, J.K.; Rottensteiner, H. Function of human mitochondrial 2,4-dienoyl-CoA reductase and rat monofunctional DELTA3-DELTA2-enoyl-CoA isomerase in beta-oxidation of unsaturated fatty acids (1999), Biochem. J., 344, 903-914.
[Mursula 2004] Mursula, A.M.; Hiltunen, J.K.; Wierenga, R.K. Structural studies on DELTA3-DELTA2-enoyl-CoA isomerase: the variable mode of assembly of the trimeric disks of the crotonase superfamily (2004), FEBS Lett., 557, 81-87.
[Geisbrecht 1998] Geisbrecht, B.V.; Zhu, D.; Schulz, K.; Nau, K.; Morrell, J.C.; Geraghty, M.; Schulz, H.; Erdmann, R.; Gould, S.J. Molecular characterization of Saccharomyces cerevisiae DELTA3, DELTA2-enoyl-CoA isomerase (1998), J. Biol. Chem., 273, 33184-33191.
[Geisbrecht 1999a] Geisbrecht, B.V.; Zhang, D.; Schulz, H.; Gould, S.J. Characterization of PECI, a novel monofunctional DELTA(3),DELTA(2)-enoyl-CoA isomerase of mammalian peroxisomes (1999), J. Biol. Chem., 274, 21797-21803.
[Zhang 2002] Zhang, D.; Yu, W.; Geisbrecht, B.V.; Gould, S.J.; Sprecher, H.; Schulz, H. Functional characterization of DELTA3,DELTA2-enoyl-CoA isomerases from rat liver (2002), J. Biol. Chem., 277, 9127-9132.
[Ren 2003] Ren, Y.; Schulz, H. Metabolic functions of the two pathways of oleate beta-oxidation double bond metabolism during the beta-oxidation of oleic acid in rat heart mitochondria (2003), J. Biol. Chem., 278, 111-116.
[Li 2002] Li, D.; Wong, C.K.; Yu, W.H.; Li, P. Cloning, expression, and purification of the functional DELTA3-DELTA2-enoyl-CoA isomerase fusion protein (2002), Protein Expr. Purif., 26, 35-41.
[Robert 2005] Robert, J.; Marchesini, S.; Delessert, S.; Poirier, Y. Analysis of the beta-oxidation of trans-unsaturated fatty acid in recombinant Saccharomyces cerevisiae expressing a peroxisomal PHA synthase reveals the involvement of a reductase-dependent pathway (2005), BIOCHIM. BIOPHYS. ACTA, 1734, 169-177.
[Bogdawa 2005] Bogdawa, H.; Delessert, S.; Poirier, Y. Analysis of the contribution of the beta-oxidation auxiliary enzymes in the degradation of the dietary conjugated linoleic acid 9-cis-11-trans-octadecadienoic acid in the peroxisomes of Saccharomyces cerevisiae (2005), BIOCHIM. BIOPHYS. ACTA, 1735, 204-213.
[Partanen 2004] Partanen, S.T.; Novikov, D.K.; Popov, A.N.; Mursula, A.M.; Hiltunen, J.K.; Wierenga, R.K. The 1.3 A crystal structure of human mitochondrial DELTA3-DELTA2-enoyl-CoA isomerase shows a novel mode of binding for the fatty acyl group (2004), J. Mol. Biol., 342, 1197-1208.
[Hubbard 2005] Hubbard, P.A.; Yu, W.; Schulz, H.; Kim, J.J. Domain swapping in the low-similarity isomerase/hydratase superfamily: the crystal structure of rat mitochondrial DELTA3, DELTA2-enoyl-CoA isomerase (2005), Protein Sci., 14, 1545-1555.
[Yu 2006] Yu, W.; Chu, X.; Deng, G.; Liu, X.; Chen, G.; Li, D. Mutation of Lys242 allows DELTA3-DELTA2-enoyl-CoA isomerase to acquire enoyl-CoA hydratase activity (2006), Biochim. Biophys. Acta, 1760, 1874-1883.
[Vydra 2008a] Vydra, J.; Selicharova, I.; Smutna, K.; Sanda, M.; Matouskova, E.; Burskova, E.; Prchalova, M.; Velenska, Z.; Coufal, D.; Jiracek, J. Two-dimensional electrophoretic comparison of metastatic and non-metastatic human breast tumors using in vitro cultured epithelial cells derived from the cancer tissues (2008), BMC Cancer, 8, 107.
[Goepfert 2008] Goepfert, S.; Vidoudez, C.; Tellgren-Roth, C.; Delessert, S.; Hiltunen, J.K.; Poirier, Y. Peroxisomal DELTA(3),DELTA(2)-enoyl CoA isomerases and evolution of cytosolic paralogues in embryophytes (2008), Plant J., 56, 728-742.
[Walewski 2010] Walewski, J.L.; Ge, F.; Gagner, M.; Inabnet, W.B.; Pomp, A.; Branch, A.D.; Berk, P.D. Adipocyte accumulation of long-chain fatty acids in obesity is multifactorial, resulting from increased fatty acid uptake and decreased activity of genes involved in fat utilization (2010), Obes. Surg., 20, 93-107.
[Rasmussen 2011] Rasmussen, A.L.; Diamond, D.L.; McDermott, J.E.; Gao, X.; Metz, T.O.; Matzke, M.M.; Carter, V.S.; Belisle, S.E.; Korth, M.J.; Waters, K.M.; Smith, R.D.; Katze, M.G. Systems virology identifies a mitochondrial fatty acid oxidation enzyme, dodecenoyl coenzyme A delta isomerase, required for hepatitis C virus replication and likely pathogenesis (2011), J. Virol., 85, 11646-11654.
[Geisbrecht 1999b] Geisbrecht, B.; Schulz, K.; Nau, K.; Geraghty, M.; Schulz, H.; Erdmann, R.; Gould, S. Preliminary characterization of Yor180Cp Identification of a novel peroxisomal protein of Saccharomyces cerevisiae involved in fatty acid metabolism (1999), Biochem. Biophys. Res. Commun., 260, 28-34 .
[Onwukwe 2015a] Onwukwe, G.U.; Koski, M.K.; Pihko, P.; Schmitz, W.; Wierenga, R.K. Structures of yeast peroxisomal DELTA3,DELTA2-enoyl-CoA isomerase complexed with acyl-CoA substrate analogues the importance of hydrogen-bond networks for the reactivity of the catalytic base and the oxyanion hole (2015), Acta Crystallogr. Sect. D, 71, 2178-2191 .
[Justus 2014] Justus, J.; Weigand, E. The effect of a moderate zinc deficiency and dietary fat source on the activity and expression of the DELTA3DELTA2-enoyl-CoA isomerase in the liver of growing rats (2014), Biol. Trace Elem. Res., 158, 365-375 .
[Vydra 2008b] Vydra, J.; Selicharova, I.; Smutna, K.; Sanda, M.; Matouskova, E.; Burskova, E.; Prchalova, M.; Velenska, Z.; Coufal, D.; Jiracek, J. Two-dimensional electrophoretic comparison of metastatic and non-metastatic human breast tumors using in vitro cultured epithelial cells derived from the cancer tissues (2008), BMC Cancer, 8, 107 .
[Van Weeghel 2014] Van Weeghel, M.; Ofman, R.; Argmann, C.; Ruiter, J.; Claessen, N.; Oussoren, S.; Wanders, R.; Aten, J.; Houten, S. Identification and characterization of Eci3, a murine kidney-specific DELTA3,DELTA2-enoyl-CoA isomerase (2014), FASEB J., 28, 1365-1374 .
[Onwukwe 2015b] Onwukwe, G.U.; Kursula, P.; Koski, M.K.; Schmitz, W.; Wierenga, R.K. Human DELTA3,DELTA2-enoyl-CoA isomerase, type 2 a structural enzymology study on the catalytic role of its ACBP domain and helix-10 (2015), FEBS J., 282, 746-768 .